Regulon: Cobalamin regulon
Species: Clostridium acetobutylicum ATCC 824
Database: RegPrecise 3
Biological process: Cobalamin biosynthesis
Effector: Adenosylcobalamin
Regulator family: RF00174
Regulog: Cobalamin - Clostridiaceae
Regulator type: RNA regulatory element
Size: 25 genes in 2 operons
Method: comparative genomics reconstruction; positions are relative to the first gene's start codon

Regulated operons:
Operon btuF1-btuC1-btuD1-crdX
  Element: AATAATACCATATTT... at -338 (score 119.8)
  btuF1 (CAC2441): Vitamin B12 ABC transporter, B12-binding component BtuF
  btuC1 (CAC2442): Vitamin B12 ABC transporter, permease component BtuC
  btuD1 (CAC2443): Vitamin B12 ABC transporter, ATPase component BtuD
  crdX (CAC2444): Cobalamine-related hypothetical metal-binding protein CrdX
Operon cbiM-cbiN-cbiQ-cbiO-cobD-cbiG-pduX-cobT-cbiK-cbiP-cbiA-cbiC-cbiD-cbiT-cbiL-cbiF-cbiJ-cbiH-cobU-cobS-cobC
  Element: TGCTACTAAAATTTG... at -313 (score 105.4)
  cbiM (CAC1365): Substrate-specific component CbiM of cobalt ECF transporter
  cbiN (CAC1366): Additional substrate-specific component CbiN of cobalt ECF transporter
  cbiQ (CAC1367): Transmembrane component CbiQ of energizing module of cobalt ECF transporter
  cbiO (CAC1368): ATPase component CbiO of energizing module of cobalt ECF transporter
  cobD (CAC1369): L-threonine 3-O-phosphate decarboxylase (EC 4.1.1.81)
  cbiG (CAC1370): Cobalamin biosynthesis protein CbiG
  pduX (CAC1371): Threonine kinase in B12 biosynthesis
  cobT (CAC1372): Nicotinate-nucleotide--dimethylbenzimidazole phosphoribosyltransferase (EC 2.4.2.21)
  cbiK (CAC1373): Sirohydrochlorin cobaltochelatase CbiK (EC 4.99.1.3)
  cbiP (CAC1374): Cobyric acid synthase
  cbiA (CAC1375): Cobyrinic acid A,C-diamide synthase
  cbiC (CAC1376): Cobalt-precorrin-8x methylmutase (EC 5.4.1.2)
  cbiD (CAC1377): Cobalt-precorrin-6 synthase, anaerobic
  cbiT (CAC1378): Cobalt-precorrin-6y C15-methyltransferase [decarboxylating] (EC 2.1.1.-)
  cbiL (CAC1379): Cobalt-precorrin-2 C20-methyltransferase (EC 2.1.1.130)
  cbiF (CAC1380): Cobalt-precorrin-4 C11-methyltransferase (EC 2.1.1.133)
  cbiJ (CAC1381): Cobalt-precorrin-6x reductase (EC 1.3.1.54)
  cbiH (CAC1382): Cobalt-precorrin-3b C17-methyltransferase
  cobU (CAC1383): Adenosylcobinamide-phosphate guanylyltransferase (EC 2.7.7.62)
  cobS (CAC1384): Cobalamin synthase
  cobC (CAC1385): Alpha-ribazole-5'-phosphate phosphatase (EC 3.1.3.73)
